Candidate Homo sapiens genes, from OCR of the figure and alias matching: SPC25, NUF2, NDC80

Caption: SPC25 is an important part of the NDC80 centromere complex. SPC25 ensures the stability of the centromate-microtubule attachment through interactions with other NDC80 complex components, thus maintaining chromosome integrity. Its function is strictly regulated by multiple layers of transcriptional regulation, post-translational modification, and cell cycle dependent interactions. SPC25 not only plays an important role in chromosome stability and cell division, but also interacts with a variety of key signaling pathways for tumor cell proliferation, survival and metastasis. These pathways include the Wnt/β-catenin pathway, PI3K/AKT pathway, and p53 signaling pathway. Thus, dysregulation of SPC25 in various cancers makes it a promising candidate for biomarker development and targeted therapy
Paper: The multifaceted functions of SPC25 in cancer: from molecular pathways to targeted therapy. Yigang Jin, et al. Front Med (Lausanne). 2025;12(NA). PMC12092457, F1
Pathway figure: SPC25 is an important part of the NDC80 centromere complex
